15(S)-HPETE (cpd03555) in ModelSEED biochemistry

formula C20H31O4, charge -1, mass 335.0; SMILES CCCCC[C@@H](/C=C/C=C\C/C=C\C/C=C\CCCC(=O)[O-])OO; InChIKey BFWYTORDSFIVKP-VAEKSGALSA-M

Synonyms: (15S)-HpETE; (15S)-HPETE; (15S)-hydroperoxy-(5Z,8Z,11Z,13E)-eicosatetraenoate; (5Z,8Z,11Z,13E)-(15S)-15-Hydroperoxyicosa-5,8,11,13-tetraenoate; (5Z,8Z,11Z,13E)-(15S)-15-Hydroperoxyicosa-5,8,11,13-tetraenoic acid; (5Z,8Z,11Z,13E)-(15S)-15-hydroperoxyicosa-5,8,11,13-tetraenoate; (5Z,8Z,11Z,13E,15S)-15-hydroperoxyicosa-5,8,11,13-tetraenoate; 15(S)-HPETE anion

KEGG C05966; MetaCyc 5Z8Z11Z13E-15S-15-HYDROPEROXYICOS; ChEBI 57446; BiGG 15HPET

Formed in:
- O2 + Arachidonate => 15(S)-HPETE (rxn01164, EC 1.13.11.33)
- H2O + 15(S)-HETE => 2 GSH + 15(S)-HPETE (rxn59903)
Consumed in:
- 2 GSH + 15(S)-HPETE => H2O + Oxidized glutathione + 15(S)-HETE (rxn04841, EC 1.11.1.9)
- 15(S)-HPETE <=> 15H-11,12-EETA (rxn04848, EC 1.14.14.1)
- 15(S)-HPETE <=> 11H-14,15-EETA (rxn04849, EC 1.14.14.1)
- 15(S)-HPETE <=> (13R)-hydroxy-(14S,15S)-epoxy-(5Z,8Z,11Z)-eicosatrienoate (rxn50742)
- 15(S)-HPETE => H2O + 15-OxoETE (rxn52662)
- 2 H+ + 15(S)-HPETE + Donor-H2 <=> H2O + 15(S)-HETE + Sulfur-Acceptors (rxn52704)
- 15(S)-HPETE => H2O + (14S,15S)-epoxy-(5Z,8Z,10E,12E)-eicosatetraenoate (rxn52897)
- O2 + 15(S)-HPETE => (8S,15S)-dihydroperoxy-(5Z,9E,11Z,13E)-eicosatetraenoate (rxn53054)
- 15(S)-HPETE <=> (13S)-hydroxy-(14S,15S)-epoxy-(5Z,8Z,11Z)-eicosatrienoate (rxn53492)
- L-Cysteine + 15(S)-HPETE => H2O + eoxin E4 (rxn59949)